Type: protein
Organism: Homo sapiens

Curated causal relations that act on it:
- DNMT3B (DNA (cytosine-5)-methyltransferase 3B) represses the expression of [this protein] by transcriptional regulation (indirect).
  Evidence (PMID 21246532): Knockdown of Sp1 in normal lung cells reduced GST-M2 expression, and silencing of DNMT-3b increased GST-M2 expression in lung cancer cells.

Regulated entity: GSTM2
Identifier: P28161
Protein name: Glutathione S-transferase Mu 2